# BABU_PPV-INFECTED-PROTOPLAST_PPA-INFECTED-LEAF_UP

Organism: Arabidopsis thaliana
Source: PlantGSEA

Induced in PPV-infected Arabidopsis protoplasts and in infected leaf tissues (Table S4 PubmedID:18613973)

Genes (29):
ALY1, AT1G07795, AT1G14430, AT1G17330, AT1G21540, AT1G50270, AT1G56530, AT1G66720, AT2G17580, AT2G37580, AT2G43660, AT2G46360, AT3G27473, AT3G30220, AT5G13520, AT5G27170, AT5G43550, AT5G45200, AT5G45460, AT5G48530, AT5G57200, CYP705A20, CYP77A6, CYP82C4, EMB2766,
FTSH6, GH9B12, IQD26, MEE56

Collection: Literature
